A drug

## Properties
- Formula: C23H31NO7. HCl
- Exact mass: 469.1867
- Mol weight: 469.95

## Efficacy
- Immunosuppressant, Inosine monophosphate dehydrogenase inhibitor

## Targets
- IMPDH

## Pathways of the targets
- Purine metabolism (hsa00230)

The drug described above: Mycophenolate mofetil hydrochloride (USAN)
KEGG drug D05094
Also called: Cellcept (TN)

## Classification
- Anatomical Therapeutic Chemical (ATC) classification > L ANTINEOPLASTIC AND IMMUNOMODULATING AGENTS > L04 IMMUNOSUPPRESSANTS > L04A IMMUNOSUPPRESSANTS > L04AA Selective immunosuppressants > L04AA06 Mycophenolic acid
- USP drug classification > Immunological Agents > Immunosuppressants > Antimetabolites, Antiproliferative > Mycophenolic Acid
- Target-based classification of drugs > Enzymes > Oxidoreductases (EC1) > Dehydrogenases > IMPDH

## Comment
- Active form of prodrug: Mycophenolic acid
- ATC code: L04AA06
- Chemical structure group: DG00739
- Product (DG00739): D00752<JP/US> D05094<US> D05095<US>

## Cross-references
- CAS: 116680-01-4
- PubChem: 47206819
- LigandBox: D05094
